Candidate Homo sapiens genes, from OCR of the figure and alias matching: TLR4, NFKB1, NFKB2, REL, RELA, RELB

Caption: The schematic diagram of the main findings of this research. In ox-LDL-induced HUVECs, circ_0003204 inhibited the viability and promoted the apoptosis, oxidative stress, and inflammatory response of cells via mediating the activity of NF-κB signaling pathway by regulating the miR-330-5p/TLR4 axis.
Paper: Knockdown of circ_0003204 alleviates oxidative low-density lipoprotein-induced human umbilical vein endothelial cells injury: Circulating RNAs could explain atherosclerosis disease progression. Qiuxia Su, et al. Open Med (Wars). 2021;16(1):558-569. PMC8034243, F8
Pathway figure: Schematic diagram of the main findings of this research
